ASPM (assembly factor for spindle microtubules)
Homo sapiens, CollecTRI2

Regulator class: other regulator or complex
Content: signed links from curated resources and from text mining of abstracts (ExTRI2); counts in brackets are statements of an increase or a decrease

Activated targets (1):
- BRCA1 (BRCA1 DNA repair associated): SIGNOR (2 up, 0 down); PMID 16123590
